Complex: HBO1-4.1 histone acetyltransferase complex
Organism: Homo sapiens
Complex Portal accession: CPX-718
Also called: ING4:JADE1:HBO1:MEAF6 complex; ING4:JADE1:HBOa:MEAF6 complex; ING4:JADE1:MYST2:MEAF6 complex; ING4:JADE1:KAT7:CENP-28 complex; ING4:JADE1:KAT7:EAF6 complex; ING4:KIAA1807:KAT7:MEAF6 complex; ING4:PHF17:KAT7:MEAF6 complex

Regulates chromatin modification and structure via histone acetylation. The HBO1 complex is a histone H4-specific acetyltransferase which targets H4K5/8/12 on chromatin and appears to be responsible for the bulk of histone H4 acetylation in vivo. It may also have a reduced activity toward histone H3. The p53 pathway appears to be a main target of the complex, at least in part through direct transcription regulation at the initiation site of p21/CDKN1A.

Properties: The JADE1 subunit acts as a scaffold protein for this complex and has two PHD-type zinc fingers which direct the acetylation of the H4 tail. There is no direct interaction between KAT7 and ING4. Both subunits are bound to JADE1 that acts as a bridge to connect them. MEAF6 binds JADE1, but requires the presence of ING4. The ING4 subunit has a PHD-type zinc finger that mediates binding to histone H3 methylated at lysine 4 (H3K4me3), which appears to stimulate the activity of this complex.

Gene Ontology: histone acetyltransferase activity (H4-K5 specific) (GO:0043995); histone acetyltransferase activity (H4-K8 specific) (GO:0043996); histone acetyltransferase activity (H4-K12 specific) (GO:0043997); histone acetyltransferase complex (GO:0000123); regulation of DNA biosynthetic process (GO:2000278); core promoter sequence-specific DNA binding (GO:0001046); regulation of cell growth (GO:0001558); DNA binding (GO:0003677); H3 histone acetyltransferase activity (GO:0010484); nucleoplasm (GO:0005654); regulation of cell cycle (GO:0051726); regulation of transcription, DNA-templated (GO:0006355)

Components:
1. zinc(2+) (CHEBI:29105)
2. KAT7 (Histone acetyltransferase KAT7, UniProt O95251)
3. JADE1 (Protein Jade-1, UniProt Q6IE81)
4. MEAF6 (Chromatin modification-related protein MEAF6, UniProt Q9HAF1)
5. ING4 (Inhibitor of growth protein 4, UniProt Q9UNL4)

EC: 2.3.1.48
Rhea reactions: RHEA:21992
Reactome: R-HSA-3321873
hu.MAP: huMAP3_08842.1, huMAP3_03602.1
Evidence: biological system reconstruction evidence based on inference from background scientific knowledge used in manual assertion (ECO:0005547)
References: PMID 16387653, PMID 22144582